Pathway figure: Metabolite Profiling of Paraquat Tolerant Arabidopsis thaliana Radical-induced Cell Death1 (rcd1)—A Mediator of Antioxidant Defence Mechanisms
Paper: Metabolite Profiling of Paraquat Tolerant Arabidopsis thaliana Radical-induced Cell Death1 (rcd1)—A Mediator of Antioxidant Defence Mechanisms. Nina Sipari, et al. Antioxidants (Basel). 2022 Oct;11(10):2034. PMC9598866, F5
Text mining of the figure suggests these Homo sapiens genes: GLS, KLHL27, GAL

Caption: Simplified illustration of altered, specialized metabolic pathways by RCD1: carotenoid biosynthesis via MEP (methyl erythritol phosphate), MVA (mevalonate) pathways, shikimate pathway connected to aromatic amino acids, tocopherol and phylloquinone pathway, and aromatic and indole glucosinolates (GLS), as well as flavonoid, stilbene, and hydroxycinnamic acid (HCA) pathways. Black, red, and green colors indicate similar, increased, or decreased metabolite levels in rcd1, respectively. Grey metabolites were not detected. Amino acids (Phe, Tyr, Trp, and Met), phytol, ascorbate (Asc and DHA), and tocopherol levels measured previously with GCMS in Sipari et al. [].
